Pathway: L-threonine degradation via oxydo-reductase pathway
Organism: Shigella boydii serotype 18 (strain CDC 3083-94 / BS512)

Class: Amino-acid degradation

Sub-pathway: glycine from L-threonine
Step 1 of 2: L-threonine 3-dehydrogenase, gene tdh (SbBS512_E4044), UniProt B2U5D5, EC 1.1.1.103
  L-threonine + NAD(+) = (2S)-2-amino-3-oxobutanoate + NADH + H(+) [RHEA:13161]
  Cofactors: Zn(2+)
  Location: Cytoplasm
  Function: Catalyzes the NAD(+)-dependent oxidation of L-threonine to 2-amino-3-ketobutyrate.
  Evidence for the pathway: by sequence model
